Regulog: DasR - Nocardiaceae
Species: Nocardiaceae
Database: RegPrecise 3
Biological process: N-acetylglucosamine utilization
Effector: Glucosamine-6-phosphate
Regulator family: GntR/Others
Regulator type: Transcription factor
Regulation mode: repressor
Genomes: Rhodococcus sp. RHA1 (7 genes); Rhodococcus erythropolis PR4 (8 genes); Rhodococcus opacus B4 (8 genes)
Most common sites: TCCGGTCATAACCAGT, ACTGGTTATGACCGGA

Regulated gene orthologs, most conserved first:
- nagE_B (PTS system, N-acetylglucosamine-specific IIB component): 3 of 3 genomes (RHA1_ro01551, RER_39620, ROP_12540)
- nagE_A (PTS system, N-acetylglucosamine-specific IIA component (EC 2.7.1.69)): 3 of 3 genomes (RHA1_ro01552, RER_39630, ROP_12550)
- nagE (PTS system, N-acetylglucosamine-specific IIB component (EC 2.7.1.69) / PTS system, N-acetylglucosamine-specific IIC component (EC 2.7.1.69)): 3 of 3 genomes (RHA1_ro01550, RER_39610, ROP_12530)
- ptsI (Phosphoenolpyruvate-protein phosphotransferase of PTS system (EC 2.7.3.9)): 3 of 3 genomes (RHA1_ro01549, RER_39590, ROP_12510)
- nagA (N-acetylglucosamine-6-phosphate deacetylase (EC 3.5.1.25)): 3 of 3 genomes (RHA1_ro01548, RER_39580, ROP_12500)
- nagB (Glucosamine-6-phosphate deaminase (EC 3.5.99.6)): 3 of 3 genomes (RHA1_ro01547, RER_39570, ROP_12490)
- cutC (Cytoplasmic copper homeostasis protein cutC): 3 of 3 genomes (RHA1_ro01546, RER_39560, ROP_12480)
- ptsH (Phosphotransferase system, phosphocarrier protein HPr): 2 of 3 genomes (RER_39600, ROP_12520)
